RHEA:70095: (R)-5-methyl-tetronate + o-quinone methide = peniphenone D

Left side:
- (R)-5-methyl-tetronate: CHEBI:188931; formula C5H5O3, charge -1; SMILES C[C@H]1OC(=O)C=C1[O-]
- o-quinone methide [ortho-quinone methide]: CHEBI:188927; formula C10H10O3, charge 0; SMILES C=C1C(=O)C(C)=CC(C(C)=O)=C1O
Right side:
- peniphenone D [peniphenone D(1−)]: CHEBI:188935; formula C15H15O6, charge -1; SMILES CC(=O)c1cc(C)c(O)c(CC2=C([O-])[C@@H](C)OC2=O)c1O
Reaction SMILES (left to right): C[C@H]1OC(=O)C=C1[O-].C=C1C(=O)C(C)=CC(C(C)=O)=C1O>>CC(=O)C1=CC(C)=C(O)C(CC2=C([O-])[C@@H](C)OC2=O)=C1O
Status: approved, chemically balanced.
Comment: This reaction can occur spontaneously (non-enzymatic Michael addition).

Literature: PMID:30811183
